Reaction: UDPglucose + Steviol <-> UDP + Steviolmonoside (SABIO-RK)

Stevia rebaudiana: Hexosyltransferases (EC 2.4.1), UGT85C2 (Q6VAB0). Source: Functional genomics uncovers three glucosyltransferases involved in the synthesis of the major sweet glucosides of Stevia rebaudiana (PMID 15610349).
  - Steviol + UDPglucose => Steviolmonoside + UDP; tissue leaf